Causal activity model. Organism: Danio rerio.

1. activity of spout1 [PMID 40217412]
   is causally upstream of or within regulation of action potential [PMID 40217412]

Gene products: spout1

Model: Regulation of action potential enabled by spout1 Drer